carm1 (ZFIN:ZDB-GENE-040724-77)
GO-CAM causal activity model. Organism: Danio rerio.

Annotated activities:
- carm1 has S-adenosylmethionine-dependent methyltransferase activity [sequence similarity: PMID 15475159]
- carm1 acts causally upstream of or within regulation of skeletal muscle fiber development [mutant phenotype: PMID 22016767]